# Globoside NeuAc(a2-8)-MSGG 

SwissLipids class SLM:000758308.
Synonyms: alpha-NeuAc-(2->8)-alpha-NeuAc-(2->3)-beta-D-Gal-(1->3)-beta-D-GalNAc-(1->3)-alpha-D-Gal-(1->4)-beta-D-Gal-(1->4)-beta-D-Glc-(1<->1')-Cer
Parent class: Globoside
Formula: C58H92N4O44R2
SMILES: [C@H]([C@@H](*)O)(NC(=O)*)CO[C@@H]1O[C@@H]([C@@H](O[C@@H]2O[C@@H]([C@H](O[C@@H]3[C@@H]([C@@H](O[C@H]4[C@@H]([C@H]([C@H]([C@H](O4)CO)O)O[C@H]5[C@@H]([C@@H](O[C@]6(O[C@@]([C@@H]([C@H](C6)O)NC(C)=O)([H])[C@@H]([C@@H](CO[C@]7(O[C@@]([C@@H]([C@H](C7)O)NC(C)=O)([H])[C@@H]([C@@H](CO)O)O)C([O-])=O)O)O)C([O-])=O)[C@H]([C@@H](CO)O5)O)O)NC(C)=O)[C@H]([C@@H](CO)O3)O)O)[C@@H]([C@H]2O)O)CO)[C@@H]([C@H]1O)O)CO
ChEBI: CHEBI:140794
Subclasses: Globoside NeuAc(a2-8)-MSGG (d18:0); Globoside NeuAc(a2-8)-MSGG (d18:1(4E)); Globoside NeuAc(a2-8)-MSGG (t18:0)